Text mining of the figure suggests these Homo sapiens genes: BAX, NLRP3, TNF, RIPK3, MLKL, GPX4, NCOA4, LPO, GSDMD, MTOR, ULK2

Caption: Regulated cell death (RCD) pathways implicated in pathological cardiac hypertrophy. Apoptosis: The intracellular damage signal in the intrinsic pathway releases cytochrome c through mitochondrial outer membrane permeabilization (MOMP), which integrates with apoptotic protease activator factor-1 (APAF-1) to activate caspase-9; Bcl-2 inhibits this process. In the extrinsic pathway, the death ligand binds to the death receptor, forming a death-inducing signaling complex (DISC), which activates caspase-8. These jointly activate the “executor” function of caspase-3/7 in apoptosis. Interleukin-18 (IL-18) promotes intrinsic and extrinsic pathways. Necroptosis: The interaction between the death receptor and the membrane receptor initiates the death receptor signal and activates receptor-interacting serine/threonine protein kinase 3 (RIPK3). Upon inhibition of the caspase-8 activity, the interaction between RIPK1 and RIPK3 leads to the autophosphorylation of RIPK3, further activating mixed lineage kinase domain-like protein (MLKL) and leading to MLKL oligomerization. RIPK1, RIPK3, and MLKL proteins form a necrotic signaling complex, which induces necroptosis. Autophagy: The phosphatidylinositol 3-kinase (PI3K)/Akt/mammalian target of rapamycin (mTOR) signaling pathway inhibits downstream Unc-51-like kinase 1 (ULK1) and ULK2 to suppress autophagy, and AMP-activated protein kinase (AMPK) inhibits mTOR to promote autophagy. Pyroptosis: Pathogen-linked molecular patterns (PAMPs) or damage-linked molecular patterns (DAMPs) activate the NLR family pyrin domain-containing 3 (NLRP3), activating caspase-1. Reactive oxygen species (ROS) promote NLRP3 activation, and caspase-1 hydrolyzes gasdermin D (GSDMD) to produce GSDMD-C and GSDMD-N. GSDMD-N polymerizes on the cell membrane to form a nonselective membrane pore; caspase-1 can also cleave IL-1β and IL-18 into mature IL-1β and IL-18, which are released into the extracellular space to exert an inflammatory response. Ferroptosis: Extracellular Fe3+ binds to transferrin receptor 1 (TFR1) and is transported to endosomes, where it is reduced to Fe2+. Fe2+ is transported by divalent metal transporter 1 (DMT1) and stored in the labile iron pool in the cytoplasm. Nuclear receptor coactivator 4 (NCOA4) can transport ferritin to autophagosomes, where lysosomes degrade and release free iron. Excessive iron accumulation in the cell generates massive amounts of lipid peroxides (LPO) through the Fenton reaction. Glutathione peroxidase 4 (GPX4) and glutathione (GSH) can reduce oxidative stress and negatively regulate ferroptosis. SIRT1 inhibits ferroptosis by driving the upregulation of GPX4 and inhibiting ROS. NAD, nicotinamide adenine dinucleotide; BAX, Bcl-2-associated X protein; Bcl-2, B-cell lymphoma 2; SIRT1, sirtuin 1; TNF, tumor necrosis factor
Paper: Regulated Cell Death Pathways in Pathological Cardiac Hypertrophy. Shengnan Wu, et al. Rev Cardiovasc Med. 2024 Oct;25(10). PMC11522757, F1
Pathway figure: Regulated cell death (RCD) pathways implicated in pathological  cardiac hypertrophy
